RNF43 (Homo sapiens): relations recorded in Comparative Toxicogenomics Database
Pathway Commons computed the links between genes from records about chemicals. Many just mean that two genes share a chemical or a treatment in the cited papers.

RNF43 has its expression controlled by NOG [PMID 27188386].
RNF43 is affected by 17beta-estradiol [PMID 20106945, 31614463]; Aflatoxin B2 alpha [PMID 30157460]; CGP 52608 [PMID 28238834]; Silver [PMID 26014281]; aflatoxin B1 [PMID 20106945, 22100608, 30157460]; all-trans-retinoic acid [PMID 23830798]; aristolochic acid A [PMID 33212167]; benzo[a]pyrene [PMID 27901495, 30157460, 32234424]; benzo[e]pyrene [PMID 30157460]; bisphenol A [PMID 30903817]; caffeine [PMID 35688186]; calcitriol [PMID 16002434]; copper(II) sulfate [PMID 19549813]; cyclosporin A [PMID 20106945, 25562108]; dorsomorphin [PMID 27188386]; entinostat [PMID 26272509, 27188386]; ethylparaben [PMID 37690743]; leflunomide [PMID 28988120]; menadione [PMID 20044591]; methapyrilene [PMID 30157460]; oxaliplatin [PMID 16510598]; panobinostat [PMID 26272509, 27188386]; paracetamol [PMID 29067470, 33387578]; perfluorononanoic acid [PMID 32588087]; phenylmercury acetate [PMID 27188386].
RNF43 is affected by quercetin [PMID 21632981, 35688186]; sodium arsenite [PMID 34032870]; sunitinib [PMID 31533062]; thimerosal [PMID 27188386]; trichostatin A [PMID 24935251, 26272509, 27188386]; urethane [PMID 28818685]; valproic acid [PMID 23179753, 23527032, 24383497, 24935251, 25979313, 26272509 and 2 more].
RNF43 is in a complex with RORA.